Regulon: XylR regulon
Organism: Bradyrhizobium japonicum USDA 110
Source: RegPrecise 3
Regulator type: Transcription factor
Regulation mode: repressor
Size: 6 genes in 1 operons
Method: comparative genomics reconstruction; positions are relative to the first gene's start codon
Biological process: Xylose utilization
Effector: Xylose
Regulator family: LacI
Regulator locus tag: blr1118
Regulog: XylR - Rhizobiales

Regulated operons:
Operon xylR-xylB-xylA-xylG-xylH-xylF
  Site: AATGAGTTGCGTACCTCAAA at -42 (score 5.7)
  xylR (blr1118): Transcriptional regulator for xylose utilization, LacI family
  xylB (blr1119): Xylulose kinase (EC 2.7.1.17)
  xylA (blr1120): Xylose isomerase (EC 5.3.1.5)
  xylG (blr1121): Xylose ABC transporter, ATP-binding protein XylG
  xylH (blr1122): Xylose ABC transporter, permease protein XylH
  xylF (blr1123): Xylose ABC transporter, periplasmic xylose-binding protein XylF
